D-myo-inositol (1,4,5)-trisphosphate degradation

Organisms with evidence: Arabidopsis thaliana col Inferred from experiment [Zhong04], Homo sapiens, Saccharomyces cerevisiae
Source: MetaCyc

Reactions in order:
1. H2O + D-myo-inositol (1,4,5)-trisphosphate => D-myo-inositol (1,4)-bisphosphate + phosphate (EC 3.1.3.56; 3.1.3.56-RXN)
   enzyme: Ins(1,4,5)P3 5-phosphatase [Arabidopsis thaliana], encoded by 5PTase13 (At1g05630); activated by Mg2+; located in nucleus
   enzyme: Ins(1,4,5)P3 5-phosphatase [Arabidopsis thaliana], encoded by 5PTase12 (At2g43900); activated by Mg2+
   enzyme: inositol-1,4,5-trisphosphate 5-phosphatase [Homo sapiens], encoded by INPP5B (P32019), SYNJ2 (O15056), SYNJ1 (O43426), INPP5J (Q15735)
   enzyme: inositol 1,4,5-trisphosphate 5-phosphatase [Homo sapiens], encoded by INPP5K (Q9BT40)
   enzyme: D-myo-inositol (1,4,5)-trisphosphate 5-phosphatase [Homo sapiens], encoded by OCRL (Q01968); located in Golgi vesicle
   enzyme: D-myo-inositol (1,4,5)-trisphosphate 5-phosphatase [Arabidopsis thaliana], encoded by IP5P1 (At1g34120)
   enzyme: inositol-(1,4,5)-trisphosphate 5-phosphatase [Homo sapiens], encoded by INPP5A (Q14642)
   enzyme: Ins(1,4,5)P3 5-phosphatase, gene not recorded (protein phosphatidylinositol/ inositol polyphosphate 5-phosphatase); activated by Mg2+
   enzyme: inositol 1,4,5-trisphosphate 5-phosphatase [Arabidopsis thaliana], encoded by 5PTase14
2. D-myo-inositol (1,4)-bisphosphate + H2O => phosphate + 1D-myo-inositol 4-monophosphate (EC 3.1.3.57; 3.1.3.57-RXN)
   enzyme: inositol 1,4-bisphosphate 1-phosphatase [Homo sapiens], encoded by INPP1 (P49441), INPP1 (Q6IBG4)
3. 1D-myo-inositol 4-monophosphate + H2O => myo-inositol + phosphate (EC 3.1.3.25; RXN-10952)
   enzyme: inositol-4-phosphate monophosphatase [Homo sapiens], encoded by IMPAD1 (Q9NX62)
   enzyme: myo-inositol-4-phosphate monophosphatase [Homo sapiens], encoded by IMPA1 (P29218); activated by Mg2+
   enzyme: myo-inositol-4-phosphate monophosphatase [Homo sapiens], encoded by IMPA2 (O14732)

Genes (15): 5PTase13, 5PTase12, INPP5B, INPP5K, OCRL, SYNJ2, IP5P1, SYNJ1, INPP5A, INPP5J, 5PTase14, INPP1, IMPAD1, IMPA1, IMPA2

Identifier: PWY-6363
Pathway class: Cyclitol Degradation
Part of: superpathway of D-myo-inositol (1,4,5)-trisphosphate metabolism
Linked pathways: myo-inositol -> 3-phosphoinositide biosynthesis -> D-myo-inositol (1,4,5)-trisphosphate biosynthesis; D-myo-inositol (1,4,5)-trisphosphate -> D-myo-inositol (1,4,5)-trisphosphate biosynthesis
Expected taxonomic range: Eukaryota
References: PMID 6285891, 3010126, 18774718, 12119359, 6095097, 15574849

Summary:
D-myo-inositol (1,4,5)-trisphosphate is a secondary messenger molecule used in signal transduction and lipid signaling in eukaryotic cells. It mediates the biological response of a large number of hormones and neurotransmitters in target cells by regulating calcium release from intracellular stores. D-myo-inositol (1,4,5)-trisphosphate is synthesized by hydrolysis of phosphatidylinositol 4,5-bisphosphate (PIP2), a phospholipid that is located in the plasma membrane, by the action of phospholipase C, as described in D-myo-inositol (1,4,5)-trisphosphate biosynthesis.

Once formed, the levels of D-myo-inositol (1,4,5)-trisphosphate are tightly regulated by two mechanisms.

In the first mechanism, which is described in this pathway, the compound is dephosphorylated in three successive steps, via D-myo-inositol (1,4)-bisphosphate and 1D-myo-inositol 4-monophosphate [PMID 6285891, 6095097], providing myo-inositol that can be recycled to the plasma membrane as posphatidylinositol.

In the second mechanism, D-myo-inositol (1,4,5)-trisphosphate is phosphorylated further to generate additional phosphoinositol compounds, many of which play key roles in various cellular processes (see D-myo-inositol (1,3,4)-trisphosphate biosynthesis).
